tetrahydrobiopterin-glucoside (cpd26598) in ModelSEED biochemistry

formula C15H25N5O8, charge 0, mass 403.0; SMILES CC(O[C@@H]1O[C@H](CO)[C@@H](O)[C@H](O)[C@H]1O)C(O)[C@H]1CNc2nc(N)[nH]c(=O)c2N1; InChIKey SWJBYJXTNZNTIR-CFDRAPQQSA-N

Synonyms: (6R)-tetrahydrobiopterin-beta-D-glucoside

MetaCyc CPD490-7

Formed in:
- TETRA-H-BIOPTERIN + UDP-GLUCOSE <=> UDP + H+ + tetrahydrobiopterin-glucoside (rxn26752)
- UDP-glucose + TETRA-H-BIOPTERIN <=> UDP + H+ + tetrahydrobiopterin-glucoside (rxn41684)